EC 2.8.2.17: chondroitin 6-sulfotransferase

Reaction catalysed:
- chondroitin beta-D-glucuronate + n 3'-phosphoadenylyl sulfate = chondroitin 6'-sulfate + n adenosine 3',5'-bisphosphate + n H(+)
Comments:
- The sulfation is at the 6-position of N-acetylgalactosamine residues of chondroitin.
- Not identical with EC 2.8.2.5.
Class: Transferases (EC 2.-.-.-) > Transferring sulfur-containing groups (EC 2.8.-.-) > Sulfotransferases (EC 2.8.2.-)
Rhea reactions: chondroitin beta-D-glucuronate + n 3'-phosphoadenylyl sulfate = chondroitin 6'-sulfate + n adenosine 3',5'-bisphosphate + n H(+) (RHEA:11108)

Swiss-Prot proteins (8 in 5 organisms):
- Gallus gallus (Chicken): CHST3 (Q92179)
- Homo sapiens (Human): CHST3 (Q7LGC8), CHST7 (Q9NS84)
- Mus musculus (Mouse): Chst3 (O88199), Chst7 (Q9EP78)
- Rattus norvegicus (Rat): Chst3 (Q9QZL2), Chst7 (Q6XQG8)
- Tetronarce californica (Pacific electric ray) (Torpedo californica): CHST3 (O93403)
